One lipid class (a kind of Sphingomyelin), from SwissLipids.
SMILES: CCCCCCCCCCCC[C@@H](O)[C@@H](O)[C@H](COP([O-])(=O)OCC[N+](C)(C)C)NC([*])=O

This is Sphingomyelin (t16:0).